Organism: Homo sapiens

Regulation collected from pathway and interaction resources:
- Binding partners, no direction known: FEZ1 [HINT, HPRD, Lit-BM-17, SPIKE; PMID 16484223, 16169070]; HAP1 [HPRD, SPIKE; PMID 16169070, 16713569]; PRPF40A [HPRD, SPIKE; PMID 15231748, 16713569]

Intercellular roles and location: intracellular

Target: PDCD7
Identifier: Q8N8D1
Protein name: Programmed cell death protein 7